phytochelatins biosynthesis

Organism: Arabidopsis thaliana
Source: AraCyc PMN 17

Identifier: PWY-6745
Pathway class: Detoxification
References: PMID 19224399, 21369921

Summary:
Supporting evidence for this pathway in Arabidopsis thaliana col: This pathway is on the list of Accept-If-Predicted Pathways (AIPP) generated for the COMET project, which includes pathways that are present widely throughout the plant kingdom. The AIPP list contains pathways that are automatically accepted if they are predicted for any plant species database. However, AIPP pathways are not automatically imported into databases if they are not predicted by the Pathologic program. Summary from MetaCyc: Phytochelatins are oligomers of glutathione that function as metal chelators and are vital for heavy metal detoxification by organisms [PMID 19224399]. They are widely distributed among living organisms including fungi, algae, nematodes and higher plants. Phytochelatins are formed by the action of the enzyme phytochelatin synthase [PMID 21369921]. The enzyme mechanism has been studied in detail and it appears that the substrate is glutathione molecules with blocked thiol groups. Increase in the amount of heavy metals leads to glutathione being blocked, which in turn results in increased phytochelatin synthase activity in the cells [PMID 19067014, 19017114]. In higher plants the phytochelatins are transported to the vacuoles for the sequestering of metal ions away from proteins in the cytosol.

Reaction steps:
1. a phytochelatin + glutathione => a phytochelatin + glycine (EC 2.3.2.15; 2.3.2.15-RXN)
   enzyme: glutathione gamma-glutamylcysteinyltransferase, encoded by AT4G39650; evidence: PMID 17316175. Note: The cDNA (GGT1) encoding γ-glutamyltransferase (syn. γ-glutamyl transpeptidase, EC 2.3.2.2) was identified in Arabidopsis thaliana and its physiological role and impact investigated by means of knock-out mutants. The protein is considered a key enzyme involved in the degradation of glutathione cleaving the γ-peptide bond between glutamate and cysteine. It has been proposed that GGT2 may be involved in the γ-glutamyl cycle and the formation of γ-glutamyl amino acids. In contrast to GGT1 GGT2 is only expressed in special tissues and is limited to the apoplastic portion of developing siliques [PMID 17316175].
   enzyme: glutathione gamma-glutamylcysteinyltransferase, encoded by PCS2 (AT1G03980)
   enzyme: gamma-glutamyltransferase, encoded by AT1G69820. Note: The gene encoding this putative protein is likely to be a pseudogene [PMID 17316175, 17316176]. So, although this putative protein does have predicted gamma-glutamyltranspeptidase domains (IPR00010), it may not be transcribed or it may not be functional [PMID 17316175, 17316176].
   enzyme: glutathione gamma-glutamylcysteinyltransferase, encoded by AT5G44070. Note: Heterologous expression and in vitro analysis of the Arabidopsis phytochelatin synthase (PCS1) indicated that it has dual functions, formation of phytochelatins and degradation of glutathione-S-conjugates (GS-conjugates). The former role is the result of γ-glutamylcysteine transpeptidation onto glutathione or isoglutathiones, the catalytic role reflects transpeptidation of S-glutamylcysteinyl-adducts onto water. The catalytic conversion was shown efficiently reduced by increasing glutathione concentrations. Under comparable assay conditions, the catalytic role was two times more efficient than the phytochelatin synthesis role. Several GS-conjugates were metabolized by the Arabidopsis PCS1, including bimane-GS, benzyl-GS, nitrobenzyl-GS, and phenylbenzyl-GS.
   enzyme: glutathione gamma-glutamylcysteinyltransferase, encoded by AT4G29210; located in vacuole; evidence: PMID 17316176, 18768907. Note: The cDNA (GGT4) encoding γ-glutamyltransferase (syn. γ-glutamyl transpeptidase, EC 2.3.2.2) was identified and its physiological role and impact investigated in Arabidopsis thaliana. The protein is considered a key enzyme involved in the degradation of glutathione cleaving the γ-peptide bond between glutamate and cysteine. Although seemingly expressed throughout the plant it has its highest activity in roots. It has been proposed that GGT4 may contribute to xenobiotics metabolism by processing the sequestration and further metabolism of glutathione conjugates. GGT4 is specifically expressed in vacuoles which distinguished it from the apoplastic GGT1 and GGT2 [PMID 17316176]. Please note: This gene / enzyme was originally referred to as GGT3 in [PMID 17316176], however, the authors later called it GGT4 [PMID 18768907], in keeping with the nomeclature used in [PMID 17545509, 17561001].
   enzyme: glutathione gamma-glutamylcysteinyltransferase, encoded by AT4G39640; evidence: PMID 17316175. Note: The cDNA (GGT1) encoding γ-glutamyltransferase (syn. γ-glutamyl transpeptidase, EC 2.3.2.2) was identified in Arabidopsis thaliana and its physiological role and impact investigated by means of knock-out mutants. The protein is considered a key enzyme involved in the degradation of glutathione cleaving the gamma-peptide bond between glutamate and cysteine. It also mitigates oxidative stress by metabolizing oxidized glutathione (GSSG) in the apoplast. GGT1 is expressed in the whole plant but strongest in leaves. It has been found in the extracellular space bound to cell wall and plasma membrane, predominantly located in vascular tissues such as the phloem [PMID 17316175].

Genes (6): GGT2, PCS2, GGT3, CAD1, GGT4, GGT1
